wzb, colanic acid production protein-tyrosine-phosphatase; Wzc-P dephosphorylase (Escherichia coli K-12)

Lipid-related gene in the LIPID MAPS Proteome Database (LMP007711). Gene ID 946564. UniProt P0AAB2.

Synonyms: ECK2055; JW2046
Summary: Dephosphorylates Wzc-P in vitro and in vivo. [More information is available at EcoGene: EG13567]. Wzb is a tyrosine phosphatase . [More information is available at EcoCyc: G7106].
Catalytic Activity: Protein tyrosine phosphate + H(2)O = protein tyrosine + phosphate.
Function: Dephosphorylates wzc. Required for the extracellular polysaccharide colanic acid synthesis. Probably involved in the export of colanic acid from the cell to medium.
Pathway: Glycan metabolism; exopolysaccharide biosynthesis.
Similarity: Belongs to the low molecular weight phosphotyrosine protein phosphatase family. {ECO:0000305}.
Domains: Ptyr_pPase_SF; Tyr_phospatase/Ars_reductase; Tyr_phospatase_low_mol_wt